A compound

Properties:
* Formula: C13H16ClNO
* Exact mass: 237.0920
* Mol weight: 237.72

Name of this compound: Ketamine
KEGG compound C07525

Comment:
* Same as: D08098

Cross-references:
* CAS: 6740-88-1
* PubChem: 9728
* NIKKAJI: J244.885H
